Relations of Saccharomyces cerevisiae L-cysteine in KEGG, through Pathway Commons
Pathway Commons derived these pairs by rule from the database's reactions. Any PMIDs belong to those reactions, and may not test the pair.

L-cysteine is used to produce cystathionine; succinic acid.
L-cysteine reacts with O-succinyl-L-homoserine.